MTO1 (Homo sapiens): relations recorded in HumanCyc
These relations were computed from reaction records, so a cited paper may support only one of the underlying steps.

MTO1 catalyses a step that follows the step catalysed by CH25H [PMID 9852097, 12011058, 12370316]; COQ7 [PMID 10501970, 12011058, 12370316]; DIO1 [PMID 12011058, 12370316]; DIO2 [PMID 10403186, 11108274, 12011058, 12370316, 12586771, 18339710 and 1 more]; DIO3 [PMID 7593630, 12011058, 12370316, 12586771, 12746313, 18339710 and 1 more]; DMGDH [PMID 6180732, 12011058, 12370316]; FMO1 [PMID 12011058, 12370316, 32156684]; MOCOS [PMID 12011058, 12370316]; MOCS1 [PMID 12011058, 12370316]; PTGS1 [PMID 1907252, 12011058, 12370316]; PTGS2 [PMID 7568157, 12011058, 12370316, 12391014, 15753205, 16373578]; SCLY [PMID 12011058, 12370316]; SHMT1 [PMID 8505317, 12011058, 12370316]; SHMT2 [PMID 8999870, 12011058, 12370316]; SLC6A6 [PMID 12011058, 12370316]; TYR [PMID 11171088, 12011058, 12370316]; TYRP1 [PMID 12011058, 12370316].
MTO1 catalyses a step that precedes the step catalysed by CH25H [PMID 9852097, 12011058, 12370316]; COQ7 [PMID 10501970, 12011058, 12370316]; DHFR [PMID 6323448, 12011058, 12370316]; DHFR2 [PMID 12011058, 12370316, 21876188]; DIO1 [PMID 12011058, 12370316]; DIO2 [PMID 10403186, 11108274, 12011058, 12370316, 12586771, 18339710 and 1 more]; DIO3 [PMID 7593630, 12011058, 12370316, 12586771, 12746313, 18339710 and 1 more]; MOCOS [PMID 12011058, 12370316]; MOCS1 [PMID 12011058, 12370316]; PTGS1 [PMID 1907252, 12011058, 12370316]; PTGS2 [PMID 7568157, 12011058, 12370316, 12391014, 15753205, 16373578]; SCLY [PMID 12011058, 12370316]; TYR [PMID 11171088, 12011058, 12370316]; TYRP1 [PMID 12011058, 12370316].
MTO1 controls consumption of acceptor [PMID 12011058, 12370316]; taurine zwitterion [PMID 12011058, 12370316].
MTO1 controls production of hydrogen donor [PMID 12011058, 12370316].
MTO1 is in a complex with GTPBP3.